shc1 (ZFIN:ZDB-GENE-030131-2538)
GO-CAM causal activity model. Organism: Danio rerio.

Annotated activities:
- shc1 acts causally upstream of or within angiogenesis [PMID 22096252]